Pathway: NAD(+) biosynthesis
Organism: Thermus thermophilus (strain ATCC 27634 / DSM 579 / HB8)

Class: Cofactor biosynthesis

Sub-pathway: deamido-NAD(+) from nicotinate D-ribonucleotide
Step 1 of 1: Probable nicotinate-nucleotide adenylyltransferase, gene nadD (TTHA1780), UniProt Q5SHF0, EC 2.7.7.18
  nicotinate beta-D-ribonucleotide + ATP + H(+) = deamido-NAD(+) + diphosphate [RHEA:22860]
  Evidence for the pathway: by sequence model

Sub-pathway: quinolinate from iminoaspartate
Step 1 of 1: Quinolinate synthase, gene nadA (TTHA0984), UniProt Q5SJM4, EC 2.5.1.72
  iminosuccinate + dihydroxyacetone phosphate => quinolinate + phosphate + 2 H2O + H(+) [RHEA:25888]
  Cofactors: [4Fe-4S] cluster
  Location: Cytoplasm
  Function: Catalyzes the condensation of iminoaspartate with dihydroxyacetone phosphate to form quinolinate.
  Evidence for the pathway: by sequence model
